Vitamin B2 metabolism in Homo sapiens
Subsystem of Swainston2016 - Reconstruction of human metabolic network (Recon 2.2) (BioModels MODEL1603150001), a genome-scale metabolic model of Homo sapiens. It holds 7 reactions and 9 genes.

1. FAD diphosphatase, EC 3.6.1.9
   H2O + FAD => 2 H+ + AMP(2-) + FMN(3-)  (cytoplasm)
   Genes: ENPP1 [HGNC:3356] or ENPP3 [HGNC:3358]
   Evidence: PMID 1315502

2. acid phosphatase (FMN), EC 3.1.3.2
   H2O + FMN(3-) => phosphate + riboflavin  (cytoplasm)
   Genes: ACP1 [HGNC:122] or ACP5 [HGNC:124] or ACP3 [HGNC:125] or ACP6 [HGNC:29609]
   Evidence: PMID 8522318
   Note: INVALID ECO TERM: IFH

3. riboflavin kinase, EC 2.7.1.26
   ATP(4-) + riboflavin => ADP(3-) + H+ + FMN(3-)  (cytoplasm)
   Genes: RFK [HGNC:30324]

4. FMN adenylyltransferase, EC 2.7.7.2
   ATP(4-) + H+ + FMN(3-) => diphosphate(3-) + FAD  (cytoplasm)
   Genes: FLAD1 [HGNC:24671]
   Evidence: PMID 16643857, 17049878

5. RE3347, EC 1.5.1.29
   H+ + NADH(2-) + FAD <=> NAD(1-) + FADH2(2-)  (cytoplasm)
   Evidence: PMID 10620517

6. FAD diphosphatase, EC 3.6.1.18, 3.6.1.9
   H2O + FAD => 2 H+ + AMP(2-) + FMN(3-)  (extracellular space)
   Genes: ENPP1 [HGNC:3356]

7. ferroxidase, EC 1.16.3.1
   dioxygen + 4 H+ + 4 iron(2+) => 2 H2O + 4 iron(3+)  (cytoplasm)
   Genes: HEPH [HGNC:4866]